SSO2 (SGD:S000004795)
Organism: Saccharomyces cerevisiae S288C
Type: Gene Ontology causal activity model

Annotated activities:
- SSO2 has SNAP receptor activity; input SEC9 [PMID 7954793]
- SSO2 acts in Golgi to plasma membrane transport [PMID 10047442]
- SSO2 acts in maintenance of protein location in plasma membrane (transports or maintains localisation of LAM1; transports or maintains localisation of YSP2; transports or maintains localisation of SIP3; transports or maintains localisation of LAM4) [PMID 40291949]
- SSO2 acts in vesicle fusion [PMID 10047442]
- SSO2 acts in ascospore-type prospore assembly [PMID 19502581]
- SSO2 has phosphatidic acid binding [PMID 19502581]
Other statements:
- SSO2 (located in cell periphery) [PMID 26928762]
- SSO2 (located in cytoplasm) [PMID 11914276]
- SSO2 (located in endoplasmic reticulum) [PMID 11914276]
- SSO2 (located in plasma membrane) [PMID 17507646]
- SSO2 (located in prospore membrane) [PMID 19502581]